selvamicin biosynthetic gene cluster from Pseudonocardia sp. HH130630-07 (MIBiG BGC0001773)

Organism: Pseudonocardia sp. HH130630-07 (NCBI taxon 1690815)
Biosynthetic class: PKS
Locus: CP013855.1, positions 94748-204191
Annotation: completeness unknown, quality questionable.

Compounds
selvamicin: C47H76O17, 912.5083 Da; SMILES CCC1C(C(C(/C=C\C=C/C=C\C=C/C=C\C(C[C@H]2[C@@]([C@H](C[C@](O2)(C[C@H](C[C@H]([C@@H](CCC(=O)O1)O)O)O)O)O)(C)O)O[C@H]3[C@H]([C@H]([C@@H]([C@H](O3)C)O)O)O)C)[C@H]4C[C@H]([C@H]([C@@H](O4)C)OC)O)C; database ids pubchem:132609742

Genes, in cluster order
selRVI (AFB00_29650, ANY10574.1; 946 aa, - strand): putative transcription regulator. predicted role: regulatory
selRV (AFB00_29655, ANY10575.1; 927 aa, - strand): putative transcriptional regulatory protein. predicted role: regulatory
AFB00_29660 (ANY10576.1; 87 aa, + strand): hypothetical protein
selRIV (AFB00_29665, ANY10577.1; 215 aa, + strand): putative regulator
selO (AFB00_29670, ANY10578.1; 527 aa, + strand): methylmalonyl-CoA carboxyltransferase. predicted role: biosynthetic, additional
AFB00_29675 (ANY10579.1; 69 aa, + strand): hypothetical protein
selRIII (AFB00_29680, ANY10580.1; 936 aa, - strand): adenylate cyclase. predicted role: regulatory
selRII (AFB00_29685, ANY10581.1; 762 aa, - strand): putative transcriptional regulatory protein. predicted role: regulatory
selRI (AFB00_29690, ANY10582.1; 946 aa, - strand): putative regulatory protein. predicted role: regulatory
selH (AFB00_29695, ANY10583.1; 319 aa, + strand): ABC transporter. predicted role: transport
selG (AFB00_29700, ANY10584.1; 270 aa, + strand): ABC transporter permease. predicted role: transport
selDI (AFB00_29705, ANY10585.1; 468 aa, + strand): MGT family glycosyltransferase. predicted role: biosynthetic, additional
selP (AFB00_29710, ANY10586.1; 282 aa, + strand): phytanoyl-CoA dioxygenase. predicted role: biosynthetic, additional; domains PhyH
selL (AFB00_29715, ANY10587.1; 394 aa, - strand): putative cytochrome P450 hydroxylase. predicted role: biosynthetic, additional; domains p450
selK (AFB00_29720, ANY10588.1; 2324 aa, - strand): polyketide synthase. predicted role: biosynthetic; domain order PKS_Docking_Nterm - PKS_KS(Modular-KS) - PKS_AT - PKS_DH - PKS_ER - PKS_KR - PKS_PP
selC (AFB00_29725, ANY10589.1; 6980 aa, - strand): polyketide synthase. predicted role: biosynthetic; domain order PKS_KS(Modular-KS) - PKS_AT - PKS_DH - PKS_KR - ACP - PKS_KS(Modular-KS) - PKS_AT - PKS_DH - PKS_KR - ACP - PKS_KS(Modular-KS) - PKS_AT - PKS_DH - PKS_KR - ACP - PKS_KS(Modular-KS) - PKS_AT - PKS_DH - PKS_KR - PKS_PP - PKS_Docking_Cterm
selB (AFB00_29730, ANY10590.1; 3199 aa, - strand): polyketide synthase. predicted role: biosynthetic; domain order PKS_Docking_Nterm - PKS_KS(Modular-KS) - PKS_AT - PKS_KR - PKS_PP - PKS_KS(Modular-KS) - PKS_AT - PKS_KR - PKS_PP - PKS_Docking_Cterm
selA (AFB00_29735, ANY10591.1; 1226 aa, - strand): polyketide synthase. predicted role: biosynthetic; domain order PKS_KS(Modular-KS) - PKS_AT - PKS_DH - ACP
selSVII (AFB00_29740, ANY10592.1; 473 aa, + strand): NDP-hexose 2,3-dehydratase
selSVI (AFB00_29745, ANY10593.1; 335 aa, + strand): putative oxidoreductase. predicted role: biosynthetic, additional
selSV (AFB00_29750, ANY10594.1; 411 aa, - strand): putative glycosyltransferase. predicted role: biosynthetic, additional; domains MGT
selSIV (AFB00_29755, ANY10595.1; 311 aa, - strand): dTDP-glucose 4,6-dehydratase. predicted role: biosynthetic, additional; domain order NAD_binding_4
selSIII (AFB00_29760, ANY10596.1; 291 aa, - strand): glucose-1-phosphate thymidylyltransferase. predicted role: biosynthetic, additional; domains NTP_transf_3
selSII (AFB00_29765, ANY10597.1; 193 aa, + strand): dTDP-4-dehydrorhamnose 3,5-epimerase. predicted role: biosynthetic, additional; domains dTDP_sugar_isom
selSI (AFB00_29770, ANY10598.1; 259 aa, + strand): macrocin O-methyltransferase
selJ (AFB00_29775, ANY10599.1; 2145 aa, - strand): polyketide synthase. predicted role: biosynthetic; domain order PKS_KS(Modular-KS) - PKS_AT - PKS_DH - PKS_ER - PKS_KR - PKS_PP - PKS_Docking_Cterm
selI (AFB00_29780, ANY10600.1; 9436 aa, - strand): polyketide synthase. predicted role: biosynthetic; domain order PKS_Docking_Nterm - PKS_KS(Modular-KS) - PKS_AT - PKS_DH - PKS_KR - ACP - PKS_KS(Modular-KS) - PKS_AT - PKS_KR - ACP - PKS_KS(Modular-KS) - PKS_AT - PKS_KR - ACP - PKS_KS(Modular-KS) - PKS_AT - PKS_KR - ACP - PKS_KS(Modular-KS) - PKS_AT - ACP - PKS_KS(Modular-KS) - PKS_AT - PKS_KR - PKS_PP - PKS_Docking_Cterm
selDIII (AFB00_29785, ANY10601.1; 343 aa, - strand): GDP-mannose 4,6 dehydratase. predicted role: biosynthetic, additional; domains RmlD_sub_bind
selE (AFB00_29790, ANY10602.1; 260 aa, - strand): oleoyl-ACP hydrolase. predicted role: biosynthetic, additional; domain order Thioesterase

References: PMID 27803316